A human signalling or metabolic network element (an asterisk marks a variant)

[Definition]
(MIT,DIT) -- IYD* // Iodide

[Steps]
1. The mutant IYD* fails to convert (MIT,DIT) (3-Iodo-L-tyrosine, 3, 5-Diiodo-L-tyrosine) to Iodide.

[Variants]
389434v1 (IYD*)  IYD mutation

[Metabolites]
3-Iodo-L-tyrosine (C02515)
3,5-Diiodo-L-tyrosine (C01060)
Iodide (C00708)

[Genes]
IYD; iodotyrosine deiodinase (GeneID 389434)

The network described above: Mutation-inactivated IYD to deiodination of MIT and DIT
KEGG network element N00792, Homo sapiens
Type: Variant

[Network maps]
TRH-TSH-TH signaling (nt06322)

[Diseases]
Thyroid dyshormonogenesis (H00251)

[References]
Peters C et al. DIAGNOSIS OF ENDOCRINE DISEASE: Congenital hypothyroidism: update and perspectives Eur J Endocrinol 179:R297-R317 (2018) doi:10.1530/EJE-18-0383
Grasberger H and Refetoff S. Genetic causes of congenital hypothyroidism due to dyshormonogenesis. Curr Opin Pediatr 23:421-8 (2011) doi:10.1097/MOP.0b013e32834726a4
